Relations of Homo sapiens PTGS2 in Recon X, through Pathway Commons
Pathway Commons derived these pairs by rule from the database's reactions. Any PMIDs belong to those reactions, and may not test the pair.

PTGS2 catalyses a step that follows the step catalysed by ACSL1 [PMID 1907252, 9784915, 10479480, 11034610, 14511332, 15292367]; ACSL3 [PMID 1907252, 9784915, 10479480, 11034610, 14511332, 15292367]; ACSL4 [PMID 1907252, 9784915, 10479480, 11034610, 14511332, 15292367]; ACSL5 [PMID 9784915, 10479480, 11034610]; PLPP3 [PMID 11641243, 12244105]; SLC27A2 [PMID 9784915, 10479480, 11034610]; SLC27A5 [PMID 1907252, 10479480, 12856180, 14511332, 15522816].
PTGS2 catalyses a step that precedes the step catalysed by HPGDS [PMID 1907252, 9065498, 9353279, 11672424, 14511332, 16373578]; PTGDS [PMID 1380156, 1907252, 4514999, 7947975, 8093029, 9065498 and 5 more]; PTGES [PMID 1907252, 10922363, 11847219, 14511332, 16373578]; PTGIS [PMID 1380156, 1907252, 2120373, 2491846, 4514999, 7947975 and 5 more].
PTGS2 controls consumption of 2-arachidonoylglycerol [PMID 12244105]; arachidonate [PMID 1907252, 4521806, 4776443, 7568157, 14511332, 16373578].
PTGS2 controls production of prostaglandin H2(1-) [PMID 1907252, 14511332, 16373578].